MNXR158432: Delta4-3-Oxosteroid 5Beta-Reductase

Reaction: H(+) (MNXM1) + NADPH (MNXM738702) + 4-Cholesten-7',12',24-Triol-3-One (MNXM744558) = NADP(+) (MNXM5) + 7Alpha,24-Dihydroxy-5Beta-Cholestan-3-One (MNXM744564)
Mass and charge balanced.
Compounds:
- H(+) (MNXM1; mnx:PROTON), H, charge 1, SMILES [H+]
- NADPH (MNXM738702; chebi:57783), C21H26N7O17P3, charge -4, SMILES NC(=O)C1=CN([C@@H]2O[C@H](COP(=O)([O-])OP(=O)([O-])OC[C@H]3O[C@@H](N4C=NC5=C4N=CN=C5N)[C@H](OP(=O)([O-])[O-])[C@@H]3O)[C@@H](O)[C@H]2O)C=CC1
- 4-Cholesten-7',12',24-Triol-3-One (MNXM744558; biggM:M00976), C27H44O4, charge 0, SMILES CC(C)C(O)CC[C@@H](C)C1CCC2C3C(C[C@H](O)[C@@]21C)[C@@]1(C)CCC(=O)C=C1C[C@H]3O
- NADP(+) (MNXM5; chebi:58349), C21H25N7O17P3, charge -3, SMILES NC(=O)C1=CC=C[N+]([C@@H]2O[C@H](COP(=O)([O-])OP(=O)([O-])OC[C@H]3O[C@@H](N4C=NC5=C4N=CN=C5N)[C@H](OP(=O)([O-])[O-])[C@@H]3O)[C@@H](O)[C@H]2O)=C1
- 7Alpha,24-Dihydroxy-5Beta-Cholestan-3-One (MNXM744564; biggM:M01081), C27H46O4, charge 0, SMILES CC(C)C(O)CC[C@@H](C)C1CCC2C3C(C[C@H](O)[C@@]21C)[C@@]1(C)CCC(=O)CC1C[C@H]3O

The same reaction in each source database:
- BiGG HMR_1740 (Delta4-3-Oxosteroid 5Beta-Reductase): Nicotinamide adenine dinucleotide phosphate + 7Alpha,24-Dihydroxy-5Beta-Cholestan-3-One = H+ + Nicotinamide adenine dinucleotide phosphate - reduced + 4-Cholesten-7',12',24-Triol-3-One
